SDH1 (SGD:S000001631)
Organism: Saccharomyces cerevisiae S288C
Type: Gene Ontology causal activity model

Annotated activities:
- SDH1 has flavin adenine dinucleotide binding [PMID 18279395]
- SDH1 acts in cellular respiration [PMID 9730279]
- SDH1 acts in mitochondrial electron transport, succinate to ubiquinone [PMID 2826438]
- SDH1 has succinate dehydrogenase (quinone) activity [PMID 9730279]
Other statements:
- SDH1 (located in mitochondrial membrane) [PMID 1939170]
- SDH1 (located in mitochondrion) [PMID 16823961]
- SDH1 (part of respiratory chain complex II (succinate dehydrogenase)) [PMID 9822678]
- succinate dehydrogenase (quinone) activity